Causal activity model. Organism: Danio rerio.

1. activity of nedd8 [mutant phenotype: PMID 32978241]
   is causally upstream of or within step 2 (protein neddylation) [mutant phenotype: PMID 32978241]
2. protein neddylation
   input: ar [PMID 32978241]

Gene products: ar, nedd8

Model: ar (Drer) neddylation enabled by nedd8 Drer